MNXR196673: reaction in the MetaNetX namespace

Reaction: (S)-1-pyrroline-5-carboxylate (MNXM1105060) + H(+) (MNXM1) + guanidine (MNXM2828) + H2O (WATER) = 5-hydroxy-L-arginine (MNXM727824)
Mass and charge balanced.

The same reaction in each source database:
- ModelSEED rxn39995: L-Hydroxyarginine = H2O + H+ + 1-Pyrroline-5-carboxylate + Guanidine
